SynGO synapse annotation of SLITRK3
GO-CAM causal activity model. Organism: Homo sapiens.
Rationale: Slitrks interact with PTPRS. Knock-down of PTPRS reduces excitatory synapse formation. 19/2/2018 Pim - SLITRK3 is a known postsynaptic protein (see ticket #?????). It is shown to mediate cell-cell adhesion with PTPRS and PTPRD in a cell-adhesion assay (Fig.4A+B). SLITRK3 expressed in HEKcells is able to induce clustering of GABA ergic presynaptic (Synapsin1, VGLUT1, GAD67) but not postsynaptic (PSD-95) markers (Fig.4C+D). Overexpression (Fig.2) and KD (Fig.3) of SLITRK3 change the number of GABA (not Glut) synapses.. Experimental description: Methods Artificial synapse-formation assays, cell-adhesion assays, and cell surface labeling assays were performed with HEK293T cells as previously described (22, 30). (ref.) Primary rat hippocampal neurons were cultured from E18 embryos. Overexpressed proteins: - "pCDNA1-Slitrk3 encodes full-length mouse Slitrk3" - "pGW1-Slitrk3 encodes full-length human Slitrk3" - "pCMV5-Slitrk4 encodes full-length human Slitrk4" - "pCMV5-Slitrk5 encodes full-length Slitrk5" (species not mentioned) - "pCMV5-Slitrk1-monomeric Venus (mVenus) encodes full-length human Slitrk1" - "pCMV5-Slitrk2-mVenus encodes full-length human Slitrk2" - human PTP-δ-Ecto (NM_002839, aa 21-1174) (traced back to PMID:20139422) - human PTP-σ-Ecto (NM_130854, aa 30-1167) (traced back to PMID:20139422) - Selected human species based on the overexpressed PTPRS in the cell-aggregation assay.

Annotated activities:
1. activity of SLITRK3 [RNAi, cell-based assay, confocal microscopy, over expression analysis: PMID 23345436]
   part of: regulation of presynapse assembly (occurs in GABA-ergic synapse (part of hippocampal formation)) [PMID 23345436]

Gene products: SLITRK3